Col4a3 (MGI:MGI:104688)
Organism: Mus musculus
Type: Gene Ontology causal activity model

Annotated activities:
- Col4a3 acts causally upstream of or within collagen-activated tyrosine kinase receptor signaling pathway [genetic interaction: PMID 10970885]
Other statements:
- Col4a3 (located in basement membrane (part of embryo)) [direct assay: PMID 18757743]
- Col4a3 (located in basement membrane) [direct assay: PMID 11732842]
- Col4a3 (part of collagen type IV trimer) [direct assay: PMID 12101409]